Possible Homo sapiens genes, matched automatically to the figure's text: CD8A, CD8B, IL15, IFNA1, JAK1, JAK2, JAK3, TYK2, SOAT1, STAT1, STAT2, STAT3, STAT4, STAT6, STAT5A, STAT5B, CCNH, HNRNPD, NUP37, UBXN2B, IFNK, IFNW1, IFNA2, IFNA4, IFNA5, IFNA6, IFNA7, IFNA8, IFNA10, IFNA13, IFNA14, IFNA16, IFNA17, IFNA21, IFNB1

Caption: Symptoms of Mpox, immuno‐mechanisms, and treatment targets of MPXV. After the incubation period of MPXV, except for skin rashes on the head, face, trunk, limbs, nail bed, anus, and genitals, patients generally have symptoms such as fever, cough, sore throat, fatigue, muscle pain, headache, swollen lymph nodes, etc. A few patients experience symptoms such as nausea, vomiting, and diarrhea due to proctitis. Typical features of systemic viral invasion include swollen lymph nodes in the neck, armpits, and groins. Three types of immune defense mechanisms are involved in MPXV infection, namely antigen‐antibody binding (e.g., JYNNEOS vaccine), host interferon response, and interferon‐mediated signaling pathway. IL‐15 therapy can induce the production of NK and CD8+ cells, and increased NK cell counts prevent fatal MPXV infection. MPXV activates IFN‐1 secretion in almost all cell types, and IFN‐1 activates the JAK/STAT pathway in an antiviral state. The drug targets of MPXV are summarized on the right side. The targets of MPXV inhibition and related drugs were as followed
Paper: A review of Mpox: Biological characteristics, epidemiology, clinical features, diagnosis, treatment, and prevention strategies. Lin Jiang, et al. Exploration (Beijing). 2025 Apr;5(2). PMC12087419, F2
Pathway figure: Symptoms of Mpox, immuno‐mechanisms, and treatment targets of MPXV
